A lipid-related gene of Macaca mulatta (LIPID MAPS Proteome Database).

KEGG pathways: alpha-Linolenic acid metabolism; Arachidonic acid metabolism; Ether lipid metabolism; Fat digestion and absorption; Glycerophospholipid metabolism; Linoleic acid metabolism; Metabolic pathways; Pancreatic secretion; Ras signaling pathway; Vascular smooth muscle contraction
GO function: calcium ion binding (IEA); phospholipase A2 activity (IEA)
GO process: lipid catabolic process (IEA); phospholipid metabolic process (IEA)
GO component: endoplasmic reticulum (IEA); extracellular region (IEA); Golgi apparatus (IEA)
Domains: Phospholipase A2 domain; Phospholipase A2, active site; Phospholipase A2, group XII secretory

Name of this entry: PLA2G12A, phospholipase A2, group XIIA (Macaca mulatta).